(GlcNAc)1(LFuc)1(Ser/Thr)1 (cpd21739) in ModelSEED biochemistry

KEGG G13053

Formed in:
- UDP-N-acetylglucosamine + (LFuc)1(Ser/Thr)1 <=> UDP + (GlcNAc)1(LFuc)1(Ser/Thr)1 (rxn39937)
Consumed in:
- UDP-galactose + (GlcNAc)1(LFuc)1(Ser/Thr)1 <=> UDP + (Gal)1(GlcNAc)1(LFuc)1(Ser/Thr)1 (rxn39940)